Klk1b27
Organism: Mus musculus
Protein name: Kallikrein 1-related peptidase b27

Receptors in cell-cell communication lists:
Epor (Erythropoietin receptor): listed by OmniPath ligrecextra; PMID 10374881
Ngfr (Tumor necrosis factor receptor superfamily member 16): listed by OmniPath ligrecextra